A glycan

[Properties]
  Mass: 748.7
  Composition: (Gal)2 (GlcNAc)2

The glycan described above: (Gal)2 (GlcNAc)2
KEGG glycan G00424

[References]
  Murata T et al. Kinetic studies on endo-beta-galactosidase by a novel colorimetric assay and synthesis of N-acetyllactosamine-repeating oligosaccharide beta-glycosides using its transglycosylation activity. Eur J Biochem 270:3709-19 (2003) PMID:12950254
